# COPI vesicle coat complex, COPG1-COPZ1 variant
Organism: Homo sapiens
Complex Portal accession: CPX-7803
Assembly: Heteroheptamer

Coats vesicles which bud from the Golgi membrane and subsequently transport proteins from the cis end of the Golgi complex back to the rough endoplasmic reticulum (ER), where they were originally synthesized (retrograde transport), and between Golgi compartments. The complex binds to di-lysine motifs and reversibly associates with Golgi non-clathrin-coated vesicles, which further mediate biosynthetic protein transport from the ER, via the Golgi to the trans Golgi network. Cargo containing the sorting motifs KKXX and KXKXX interact with COPI to form carriers. The COPG1-COPZ1 variant is preferentially present in the early Golgi apparatus.

Properties: The alpha solenoids of COPB2 and COPA form an arch over the COPG-COPZ-COPB1-COPD subcomplex, orienting their N-terminal beta propellers such that the K(X)KXX cargo-motif binding sites are optimally positioned against the membrane. The COPA and COPB1 arch is bound to the membrane at each end via an interaction of their respective trunk domains with ARF1 (P84077).

Gene Ontology: COPI vesicle coat (GO:0030126); structural molecule activity (GO:0005198); retrograde vesicle-mediated transport, Golgi to endoplasmic reticulum (GO:0006890); Golgi membrane (GO:0000139)

Components:
COPE (Coatomer subunit epsilon, UniProt O14579), 1 copy
COPB2 (Coatomer subunit beta', UniProt P35606), 1 copy
ARCN1 (Coatomer subunit delta, UniProt P48444), 1 copy
COPB1 (Coatomer subunit beta, UniProt P53618), 1 copy
COPA (Coatomer subunit alpha, UniProt P53621), 1 copy
COPZ1 (Coatomer subunit zeta-1, UniProt P61923), 1 copy
COPG1 (Coatomer subunit gamma-1, UniProt Q9Y678), 1 copy

Reactome: R-HSA-6808853
PDB structures: 6U3V
Evidence: biological system reconstruction evidence based on inference from background scientific knowledge used in manual assertion (ECO:0005547)
References: PMID 17360540, PMID 14729954, PMID 33378371